EC 2.8.3.26: succinyl-CoA:mesaconate CoA transferase

Class: Transferases (EC 2.-.-.-) > Transferring sulfur-containing groups (EC 2.8.-.-) > CoA-transferases (EC 2.8.3.-)
Reaction catalysed:
- mesaconate + succinyl-CoA = 2-methylfumaryl-CoA + succinate
Rhea reactions: mesaconate + succinyl-CoA = 2-methylfumaryl-CoA + succinate (RHEA:45820)
Comments:
- The enzyme participates in the methylaspartate cycle, an anaplerotic pathway that operates in some members of the haloarchaea and forms malate from acetyl-CoA.

Swiss-Prot proteins (2 in 2 organisms):
- Haloarcula hispanica (strain ATCC 33960 / DSM 4426 / JCM 8911 / NBRC 102182 / NCIMB 2187 / VKM B-1755): mct (G0HQ31)
- Haloarcula marismortui (strain ATCC 43049 / DSM 3752 / JCM 8966 / VKM B-1809) (Halobacterium marismortui): mct (Q5V468)
